# Deoxyviolacein
KEGG compound C21133

## Properties
  Formula: C20H13N3O2
  Exact mass: 327.1008
  Mol weight: 327.33

## Reactions
  Deoxyviolaceinic acid + Oxygen <=> Deoxyviolacein + CO2 + H2O (R11133)

## Pathways
  Staurosporine biosynthesis (map00404)

## Cross-references
  PubChem: 313046613
  ChEBI: 131915
